BioModels BIOMD0000000048: Kholodenko1999 - EGFR signaling

Organism: Rattus norvegicus
Publication: PMID 10514507
Annotated as: GO:0007173

Kholodenko1999 - EGFR signaling
This model has been generated by the JWS Online project by Jacky Snoep using PySCeS
Run this model online at http://jjj.biochem.sun.ac.za
To cite JWS Online please refer to: Olivier, B.G. and Snoep, J.L. (2004) Web-based modelling using JWS Online , Bioinformatics, 20:2143-2144
This model is described in the article:
Quantification of short term signaling by the epidermal growth factor receptor.
Kholodenko BN, Demin OV, Moehren G, Hoek JB
J. Biol. Chem. 1999 Oct; 274(42): 30169-30181
Abstract:
During the past decade, our knowledge of molecular mechanisms involved in growth factor signaling has proliferated almost explosively. However, the kinetics and control of information transfer through signaling networks remain poorly understood. This paper combines experimental kinetic analysis and computational modeling of the short term pattern of cellular responses to epidermal growth factor (EGF) in isolated hepatocytes. The experimental data show transient tyrosine phosphorylation of the EGF receptor (EGFR) and transient or sustained response patterns in multiple signaling proteins targeted by EGFR. Transient responses exhibit pronounced maxima, reached within 15-30 s of EGF stimulation and followed by a decline to relatively low (quasi-steady-state) levels. In contrast to earlier suggestions, we demonstrate that the experimentally observed transients can be accounted for without requiring receptor-mediated activation of specific tyrosine phosphatases, following EGF stimulation. The kinetic model predicts how the cellular response is controlled by the relative levels and activity states of signaling proteins and under what conditions activation patterns are transient or sustained. EGFR signaling patterns appear to be robust with respect to variations in many elemental rate constants within the range of experimentally measured values. On the other hand, we specify which changes in the kinetic scheme, rate constants, and total amounts of molecular factors involved are incompatible with the experimentally observed kinetics of signal transfer. Quantitation of signaling network responses to growth factors allows us to assess how cells process information controlling their growth and differentiation.
The model correctly reproduces all the figures from the paper. The curation has been done using SBMLodeSolver.

Compartments: cytoplasm (size 3e-12) GO:0005737

Species
- Epidermal_Growth_Factor: symbol EGF; initial 680; UniProt P07522 Egf
- EGFR: symbol R; initial 100; UniProt Q9QX70
- EGF_EGFR: symbol Ra; initial 0; UniProt Q9QX70; UniProt P07522 Egf
- (EGF_EGFR)2: symbol R2; initial 0; UniProt P07522 Egf; UniProt Q9QX70
- (EGF_EGFR)2-P: symbol RP; initial 0; UniProt Q9QX70
- PLCg: initial 105; InterPro IPR001192; UniProt P10686 Plcg1; UniProt P24135 Plcg2
- (EGF_EGFR)2_PLCg: symbol RPLCg; initial 0; UniProt P10686 Plcg1; UniProt P24135 Plcg2; UniProt Q9QX70
- (EGF_EGFR)2_PLCg-P: symbol RPLCgP; initial 0; UniProt P24135 Plcg2; UniProt P10686 Plcg1; UniProt Q9QX70
- PLCg-P: symbol PLCgP; initial 0; InterPro IPR001192; UniProt P24135 Plcg2; UniProt P10686 Plcg1
- Grb2: symbol Grb; initial 85; UniProt P62994 Grb2
- (EGF_EGFR)2_Grb2: symbol RG; initial 0; UniProt P62994 Grb2; UniProt Q9QX70
- SOS: initial 34; UniProt Q9Z1I1
- (EGF_EGFR)2_Grb2_SOS: symbol RGS; initial 0; UniProt Q9QX70; UniProt P62994 Grb2; UniProt Q9Z1I1
- Grb2_SOS: symbol GS; initial 0; UniProt P62994 Grb2; UniProt Q9Z1I1
- Shc: initial 150; UniProt Q5M824 Shc1
- (EGF_EGFR)2_Shc: symbol RSh; initial 0; UniProt Q9QX70; UniProt Q5M824 Shc1
- (EGF_EGFR)_Shc-P: symbol RShP; initial 0; UniProt Q5M824 Shc1; UniProt Q9QX70
- Shc-P: symbol ShP; initial 0; UniProt Q5M824 Shc1
- (EGF_EGFR)2_Shc_Grb2: symbol RShG; initial 0; UniProt Q5M824 Shc1; UniProt P62994 Grb2; UniProt Q9QX70
- Shc_Grb2: symbol ShG; initial 0; UniProt Q5M824 Shc1; UniProt P62994 Grb2
- (EGF_EGFR)2_Shc_Grb2_SOS: symbol RShGS; initial 0; UniProt P62994 Grb2; UniProt Q5M824 Shc1; UniProt Q9Z1I1; UniProt Q9QX70
- Shc_Grb2_SOS: symbol ShGS; initial 0; UniProt Q5M824 Shc1; UniProt P62994 Grb2; UniProt Q9Z1I1
- PLCgP-I: symbol PLCgl; initial 0; InterPro IPR001192; UniProt P24135 Plcg2; UniProt P10686 Plcg1

Reactions
1. EGF_binds_to_EGFR: EGFR + Epidermal_Growth_Factor <=> EGF_EGFR
   rate = (k1f * R * EGF - k1b * Ra) * compartment
   with k1f = 0.003, k1b = 0.06
   GO:0005154, GO:0048408, GO:0045741
2. association_of_2_Ra_into_dimer: 2 EGF_EGFR <=> (EGF_EGFR)2
   rate = (k2f * Ra * Ra - k2b * R2) * compartment
   with k2f = 0.01, k2b = 0.1
   GO:0046983
3. phosphorylation_of_R2: (EGF_EGFR)2 <=> (EGF_EGFR)2-P
   rate = (k3f * R2 - k3b * RP) * compartment
   with k3f = 1, k3b = 0.01
   EC 2.7.1.37, GO:0006468, GO:0004716
4. dephosphorylation_of_RP: (EGF_EGFR)2-P => (EGF_EGFR)2
   rate = V4 * RP / (K4 + RP) * compartment
   with V4 = 450, K4 = 50
   EC 3.1.3.16, GO:0006470
   According to the artical, this dephosphorylation of RP should be irriversible.
5. binding_of_PLCg_to_RP: (EGF_EGFR)2-P + PLCg <=> (EGF_EGFR)2_PLCg
   rate = (k5f * RP * PLCg - k5b * RPLCg) * compartment
   with k5f = 0.06, k5b = 0.2
   GO:0051425, GO:0042169
6. phosphorylation_of_PLCg: (EGF_EGFR)2_PLCg <=> (EGF_EGFR)2_PLCg-P
   rate = (k6f * RPLCg - k6b * RPLCgP) * compartment
   with k6f = 1, k6b = 0.05
   EC 2.7.1.37, GO:0006468, GO:0004716
7. dissociation_of_RPLCgP: (EGF_EGFR)2_PLCg-P <=> PLCg-P + (EGF_EGFR)2-P
   rate = (k7f * RPLCgP - k7b * RP * PLCgP) * compartment
   with k7f = 0.3, k7b = 0.006
8. dephosphorylation_of_PLCgP: PLCg-P => PLCg
   rate = V8 * PLCgP / (K8 + PLCgP) * compartment
   with V8 = 1, K8 = 100
   EC 3.1.3.16, GO:0006470
   Dephosphorylation is irriversible, according to article.
9. binding_of_Grb2_to_RP: Grb2 + (EGF_EGFR)2-P <=> (EGF_EGFR)2_Grb2
   rate = (k9f * RP * Grb - k9b * RG) * compartment
   with k9f = 0.003, k9b = 0.05
   GO:0042169, GO:0051425
10. binding_of_SOS_to_RG: (EGF_EGFR)2_Grb2 + SOS <=> (EGF_EGFR)2_Grb2_SOS
   rate = (k10f * RG * SOS - k10b * RGS) * compartment
   with k10f = 0.01, k10b = 0.06
   GO:0005070, GO:0017124, GO:0005068
11. dissociation_of_RGS: (EGF_EGFR)2_Grb2_SOS <=> Grb2_SOS + (EGF_EGFR)2-P
   rate = (k11f * RGS - k11b * RP * GS) * compartment
   with k11f = 0.03, k11b = 0.0045
12. dissociation_of_GS: Grb2_SOS <=> Grb2 + SOS
   rate = (k12f * GS - k12b * Grb * SOS) * compartment
   with k12f = 0.0015, k12b = 0.0001
13. binding_of_Shc_to_RP: Shc + (EGF_EGFR)2-P <=> (EGF_EGFR)2_Shc
   rate = (k13f * RP * Shc - k13b * RSh) * compartment
   with k13f = 0.09, k13b = 0.6
   GO:0051425, GO:0042169
14. phosphorylation_of_RSh: (EGF_EGFR)2_Shc <=> (EGF_EGFR)_Shc-P
   rate = (k14f * RSh - k14b * RShP) * compartment
   with k14f = 6, k14b = 0.06
   EC 2.7.1.37, GO:0006468, GO:0004716
15. dissociation_of_RShp: (EGF_EGFR)_Shc-P <=> (EGF_EGFR)2-P + Shc-P
   rate = (k15f * RShP - k15b * ShP * RP) * compartment
   with k15f = 0.3, k15b = 0.0009
16. dephosphorylation_of_ShP: Shc-P => Shc
   rate = V16 * ShP / (K16 + ShP) * compartment
   with V16 = 1.7, K16 = 340
   EC 3.1.3.16, GO:0006470
   Dephosphorylation is irriversible, according to artical.
17. binding_of_Grb2_to_RShP: (EGF_EGFR)_Shc-P + Grb2 <=> (EGF_EGFR)2_Shc_Grb2
   rate = (k17f * RShP * Grb - k17b * RShG) * compartment
   with k17f = 0.003, k17b = 0.1
   GO:0051425, GO:0042169
18. dissociation_of_RShG: (EGF_EGFR)2_Shc_Grb2 <=> Shc_Grb2 + (EGF_EGFR)2-P
   rate = (k18f * RShG - k18b * RP * ShG) * compartment
   with k18f = 0.3, k18b = 0.0009
19. binding_of_SOS_to_RShG: SOS + (EGF_EGFR)2_Shc_Grb2 <=> (EGF_EGFR)2_Shc_Grb2_SOS
   rate = (k19f * RShG * SOS - k19b * RShGS) * compartment
   with k19f = 0.01, k19b = 0.0214
   GO:0017124, GO:0005070, GO:0005068
20. dissociation_of_RShGS: (EGF_EGFR)2_Shc_Grb2_SOS <=> Shc_Grb2_SOS + (EGF_EGFR)2-P
   rate = (k20f * RShGS - k20b * ShGS * RP) * compartment
   with k20f = 0.12, k20b = 0.00024
21. binding_of_Grb2_to_ShP: Grb2 + Shc-P <=> Shc_Grb2
   rate = (k21f * ShP * Grb - k21b * ShG) * compartment
   with k21f = 0.003, k21b = 0.1
   GO:0051425, GO:0042169
22. binding_of_SOS_to_ShG: Shc_Grb2 + SOS <=> Shc_Grb2_SOS
   rate = (k22f * ShG * SOS - k22b * ShGS) * compartment
   with k22f = 0.03, k22b = 0.064
   GO:0017124, GO:0005070
23. dissociation_of_ShGS: Shc_Grb2_SOS <=> Grb2_SOS + Shc-P
   rate = (k23f * ShGS - k23b * ShP * GS) * compartment
   with k23f = 0.1, k23b = 0.021
24. association_of_RShP_and_GS: (EGF_EGFR)_Shc-P + Grb2_SOS <=> (EGF_EGFR)2_Shc_Grb2_SOS
   rate = (k24f * RShP * GS - k24b * RShGS) * compartment
   with k24f = 0.009, k24b = 0.0429
   GO:0051425, GO:0042169
25. translocation_of_PLCgP: PLCg-P <=> PLCgP-I
   rate = (k25f * PLCgP - k25b * PLCgl) * compartment
   with k25f = 1, k25b = 0.03
   GO:0030845